Pathway figure: Procession to Pediatric Bacteremia and Sepsis: A Series of Covert Operations and Failures in Diplomacy
Paper: Procession to Pediatric Bacteremia and Sepsis: A Series of Covert Operations and Failures in Diplomacy. Stacey L. Bateman, et al. Pediatrics. ;126(1):137-150. PMC3142627, F1
Possible Homo sapiens genes, matched automatically to the figure's text: LTA, NOD1, NOD2, CD4, CR1, APC

Caption: Panel (A) depicts the pathogenic steps that bacteria must undergo to gain access to and persist within the circulatory system, with pathogen interaction with the host innate and adaptive immune system highlighted. Bacteria often initiate the infection process through colonization of the mucosal surface of the intestine, respiratory tract, or urogenital tract (1), after which, bacteria can traverse the epithelial barrier transcellularly, paracellularly, or as intracellular passengers within granulocytes and mononuclear cells (2). Bacteria must then survive in connective tissues (3), cross the endothelial-blood barrier (4), and survive and persist in the circulatory system (5). Bacterial pathogens have evolved multiple mechanisms to avoid clearance by professional phagocytes, like neutrophils and macrophages, by synthesizing the immunosuppressant nucleoside adenosine, assembling sialic acid or haluronic acid capsules to inhibit phagocytosis and dampen the immune response, limiting deposition of complement factor C3b, and coating themselves with incorrectly-oriented IgG antibody to limit opsonophagocytosis. Bacteria have evolved mechanisms to survive within the systemic circulation by scavaging metals, eg. iron, with high-affinity molecules called siderophores. Finally, bacterial pathogens can exit the circulatory system, causing end-organ dissemination and/or failure (6). Panel (B) illustrates host mechanisms employed to contain infection, including phagocytosis and innate pathogen-associated molecular pattern (PAMP) recognition through the Toll-like receptors (TLR) and intracellular nucleotide oligomerization domain/caspase recruitment domain (NOD/CARD) proteins, such as Nod1/2. Phagocytosis and lysosomal fusion are typically part of a unified pathway to clear pathogens, but bacteria have evolved countermeasures to avoid being killed. Panel (C) demonstrates antigen-dependent (MHC presentation) and –independent (superantigen) activation of the adaptive immune system by phagosome-contained and cytoplasmic bacteria. Successful activation of the adaptive immune branch is a key step in bacterial clearance; however, non-antigen-dependent activation of T helper cells via bacterial superantigens elaborates a destructive cascade of cytokine release and non-specific T cell proliferation. Antigens from intracellular pathogens are processed through the proteasome into peptides, transported into the endoplamic reticulum (ER), captured by MHCI molecules, and presented to CD8+ T cells that elicit a barrage of cytotoxic effectors. Alternatively, antigens from extracellular pathogens are captured by MHCII molecules after digestion in the phagolysosome and presented to CD4+ that elicit a burst of cytokines that activate B cells to produce an antibody response. Abbreviations and notations; bold arrow () indicates steps during the progression of BSI and sepsis; unbolded arrow () indicates activation of pathway; () indicates inhibition of pathway; curved unbolded arrow () indicates production; MΦ, macrophage; PMN, polymorphonuclear neutrophil; LTA, lipotechoic acid; PG, petidoglycan; LPS, lipopolysaccharide; IgG, Immunoglobulin G; IgA, Immunoglobulin A; sIGA, secretory IgA; CR1, Complement Receptor 1; Fe, iron; IroN, siderophore; TIR, TLR/Interleukin-1 receptor; Nod1/2, cytoplasmic PAMP receptors; ROS, reactive oxygen species; TCR, T cell receptor; TAP, transporter associated with antigen processing; ER, endoplasmic reticulum; APC, antigen presenting cell; MHCI/II, major histocompatability complex I/II; Ag, antigen; CD4+, T cell co-receptor distinguishing T helper cells; CD8+ T cell co-receptor distinguishing cytotoxic T cells.
